Organisms with evidence: Thermococcus kodakarensis, Escherichia coli str. K-12 substr. MG1655, Homo sapiens, Arabidopsis thaliana, Saccharomyces cerevisiae, Trypanosoma brucei brucei
Source: MetaCyc
The source copy stores no step order; order and directions below are inferred from shared metabolites.

Reactions in order:
1. guanosine + phosphate <=> guanine + α-D-ribose-1-phosphate (EC 2.4.2.15, 2.4.2.1)
   enzyme: guanosine phosphorylase [Thermococcus kodakarensis], encoded by TK1482
   enzyme: guanosine phosphorylase [Escherichia coli], encoded by ppnP (b0391), xapA (b2407), deoD (b4384); located in cytosol
   enzyme: guanosine phosphorylase [Homo sapiens], encoded by PNP (P00491)
2. guanine + 5-phospho-α-D-ribose 1-diphosphate => GMP + diphosphate (EC 2.4.2.8)
   enzyme: guanine phosphoribosyltransferase [Homo sapiens], encoded by HPRT1 (P00492); cofactors: Mg2+
   enzyme: guanine phosphoribosyltransferase [Arabidopsis thaliana], encoded by HGPT (Q8L8L7)
   enzyme: guanine phosphoribosyltransferase [Escherichia coli], encoded by gpt (b0238); cofactors: Mg2+; inhibited by GMP (competitive), ppGpp (competitive), thioguanine; located in inner membrane (sensu Gram-negative Bacteria), cytosol
   enzyme: guanine phosphoribosyltransferase, gene not recorded
   enzyme: guanine phosphoribosyltransferase [Escherichia coli], encoded by hpt (b0125); cofactors: Mg2+; located in cytosol
   enzyme: guanine phosphoribosyltransferase [Saccharomyces cerevisiae], encoded by HPT1 (YDR399W); cofactors: Mg2+
   enzyme: guanine phosphoribosyltransferase [Trypanosoma brucei], encoded by HGPRT (Q07010)
3. guanosine + ATP => H+ + GMP + ADP (EC 2.7.1.73)
   enzyme: guanosine kinase [Escherichia coli], encoded by gsk (b0477); cofactors: K+, Mg2+; activated by ATP, dTMP, CMP, UMP; inhibited by GMP (competitive), GTP (competitive), GDP (noncompetitive), Zn2+, GDP, ADP, Cu2+; located in cytosol
   enzyme: guanosine kinase, gene not recorded; cofactors: Mg2+, K+; inhibited by GTP, GDP, inosine, GMP

Genes (12): TK1482, ppnP, xapA, PNP, deoD, HPRT1, HGPT, gpt, hpt, HPT1, HGPRT, gsk

The pathway described above is: superpathway of guanine and guanosine salvage

Identifier: PWY-6579
Pathway class: Guanine and Guanosine Salvage
Sub-pathways: guanine and guanosine salvage III; guanine and guanosine salvage I
Linked pathways: guanosine -> purine ribonucleosides degradation; GMP -> superpathway of guanosine nucleotides de novo biosynthesis II
Expected taxonomic range: Archaea; Bacteria
